Complex: GHR-TYK2 complex
Species: Homo sapiens
Database: CORUM
Description: The growth hormone receptor GHR is post-translationally cleaved to produce soluble growth hormone-binding protein GHBP. The protein in this complex is GHR.
Functions: cytokine receptor activity; cell surface receptor signaling pathway via JAK-STAT; positive regulation of gene expression; cytokine-mediated signaling pathway; growth hormone receptor signaling pathway
Cell line: liver
Purification: coimmunoprecipitation
Reference: PMID 10502458

Subunits (2):
- GHR (growth hormone receptor): Growth hormone receptor
- TYK2 (tyrosine kinase 2): Non-receptor tyrosine-protein kinase TYK2
